Reaction: ATP(4-) (CHEBI:30616) => diphosphate(3-) (CHEBI:33019) + 3',5'-cyclic AMP(1-) (CHEBI:58165)

Catalytic residues:
- Asp477 (Asp396 in PDB 1cju chain A, CATH 3.30.70.1230): metal ligand, proton acceptor, proton donor
- Asp521 (Asp440 in PDB 1cju chain A, CATH 3.30.70.1230): metal ligand
- Arg1029 (Arg1029 in PDB 1cju chain B, CATH 3.30.70.1230): electrostatic stabiliser
- Lys1065 (Lys1065 in PDB 1cju chain B, CATH 3.30.70.1230): electrostatic stabiliser
- Ile478 (Ile397 in PDB 1cju chain A, CATH 3.30.70.1230), main-C: metal ligand

Mechanism proposal 1 (rating 3 of 3): The alpha-phosphate deprotonates the 3'-hydroxyl of ATP, which in turn attacks the phosphorus atom in a nucleophilic addition, forming a cyclic pentacoordinate phosphorus intermediate. The cyclic pentacoordinate phosphorus intermediate collapses eliminating the diphosphate molecule. One or two magnesium ions have been suggested as playing a part in the catalytic mechanism, for example by stabilising the transition state, but they are not present in the PDB file.
Step 1. Asp396 deprotonates the 3'-hydroxyl of ATP, which in turn attacks the phosphorus atom in a nucleophilic addition, forming a cyclic pentacoordinate phosphorus intermediate.
Step 2. Inferred return step to regenerate the active site.
Chemical components: cyclisation, proton transfer, intramolecular elimination
References: (PMID:10427002); (PMID:9417641); (PMID:26393535); (PMID:11087399); (PMID:11368183); doi:10.1074/jbc.274.12.7599; doi:10.1021/jp036564h; (PMID:9139678)

The enzyme is adenylate cyclase (EC 4.6.1.1), M-CSA entry 58. Reference protein: Adcy2 (P26769) of Rattus norvegicus (Rat); ADCY5 (P30803) of Canis lupus familiaris (Dog) (Canis familiaris).
Adenylate cyclase converts adenosine triphosphate (ATP) into cyclic adenosine monophosphate (cAMP), a ubiquitous second messenger that regulates many functions. Many signalling pathways triggered by hormones and other biological processes converge on and regulate the integral membrane enzyme, including those of the heterotrimeric GTP-binding proteins. There are over 30 related proteins, including bacterial and fungal adenylyl cyclases as well as guanylyl cyclases.
